MNXR102182: Outer Membrane Cytochrome Periplasmic Cytochrome redox (electrons in)

Reaction: Outer Membrane Cytochrome c type oxidized (low potential) [side 1] + Perimplasmic cytochromes c type reduced 1 [side 2] = Outer Membrane Cytochrome c type reduced 1(low potential) [side 1] + Periplasmic cytochromes c type oxidized 1 [side 2]
Not balanced or not checked. Transport between compartments.
Compounds:
- Outer Membrane Cytochrome c type oxidized (low potential) (MNXM147532; biggM:omclo)
- Perimplasmic cytochromes c type reduced 1 (MNXM148422; biggM:ppc1r)
- Outer Membrane Cytochrome c type reduced 1(low potential) (MNXM147533; biggM:omclr)
- Periplasmic cytochromes c type oxidized 1 (MNXM148423; biggM:ppc1o)

The same reaction in each source database:
- BiGG OMCPPCI2 (Outer Membrane Cytochrome Periplasmic Cytochrome redox (electrons in)): Outer Membrane Cytochrome c type oxidized (low potential) [extracellular] + Perimplasmic cytochromes c type reduced 1 [periplasm] = Outer Membrane Cytochrome c type reduced 1(low potential) [extracellular] + Periplasmic cytochromes c type oxidized 1 [periplasm]
